Organism: Homo sapiens
Source: CellChatDB v2

Ligand -> receptor pairs (+ joins subunits):
1. NRXN1 -> NLGN1 (cell-cell contact; KEGG: hsa04514)
2. NRXN1 -> NLGN2 (cell-cell contact; KEGG: hsa04514)
3. NRXN1 -> NLGN3 (cell-cell contact; KEGG: hsa04514)
4. NRXN2 -> NLGN1 (cell-cell contact; KEGG: hsa04514)
5. NRXN2 -> NLGN2 (cell-cell contact; KEGG: hsa04514)
6. NRXN2 -> NLGN3 (cell-cell contact; KEGG: hsa04514)
7. NRXN3 -> NLGN1 (cell-cell contact; KEGG: hsa04514)
8. NRXN3 -> NLGN2 (cell-cell contact; KEGG: hsa04514)
9. NRXN3 -> NLGN3 (cell-cell contact; KEGG: hsa04514)
10. NRXN1 -> CLSTN1 (cell-cell contact; PMID 32434929)
11. NRXN2 -> CLSTN1 (cell-cell contact; PMID 32434929)
12. NRXN3 -> CLSTN1 (cell-cell contact; PMID 32434929)
13. NRXN1 -> CLSTN2 (cell-cell contact; PMID 32434929)
14. NRXN2 -> CLSTN2 (cell-cell contact; PMID 32434929)
15. NRXN3 -> CLSTN2 (cell-cell contact; PMID 32434929)
16. NRXN1 -> CLSTN3 (cell-cell contact; PMID 32434929)
17. NRXN2 -> CLSTN3 (cell-cell contact; PMID 32434929)
18. NRXN3 -> CLSTN3 (cell-cell contact; PMID 32434929)
19. NRXN1 -> DAG1 (cell-cell contact; PMID 21628410)
20. NRXN2 -> DAG1 (cell-cell contact; PMID 21628410)
21. NRXN1 -> LRRTM1 (cell-cell contact; PMID 20519524, 20064387, 20064388)
22. NRXN2 -> LRRTM1 (cell-cell contact; PMID 20519524, 20064387, 20064388)
23. NRXN3 -> LRRTM1 (cell-cell contact; PMID 20519524, 20064387, 20064388)
24. NRXN1 -> LRRTM2 (cell-cell contact; PMID 20519524, 20064387, 20064388)
25. NRXN2 -> LRRTM2 (cell-cell contact; PMID 20519524, 20064387, 20064388)
26. NRXN3 -> LRRTM2 (cell-cell contact; PMID 20519524, 20064387, 20064388)
27. NRXN1 -> LRRTM3 (cell-cell contact; PMID 20519524, 20064387, 20064388)
28. NRXN2 -> LRRTM3 (cell-cell contact; PMID 20519524, 20064387, 20064388)
29. NRXN3 -> LRRTM3 (cell-cell contact; PMID 20519524, 20064387, 20064388)
30. NRXN1 -> LRRTM4 (cell-cell contact; PMID 20519524, 20064387, 20064388)
31. NRXN2 -> LRRTM4 (cell-cell contact; PMID 20519524, 20064387, 20064388)
32. NRXN3 -> LRRTM4 (cell-cell contact; PMID 20519524, 20064387, 20064388)

Ligand-side genes: NRXN1 (Neurexin-1); NRXN2 (Neurexin-2); NRXN3 (Neurexin-3)
Receptor genes: CLSTN1 (Calsyntenin-1); CLSTN2 (Calsyntenin-2); CLSTN3 (Calsyntenin-3); DAG1 (Dystroglycan 1); LRRTM1 (Leucine-rich repeat transmembrane neuronal protein 1); LRRTM2 (Leucine-rich repeat transmembrane neuronal protein 2); LRRTM3 (Leucine-rich repeat transmembrane neuronal protein 3); LRRTM4 (Leucine-rich repeat transmembrane neuronal protein 4); NLGN1 (Neuroligin-1); NLGN2 (Neuroligin-2); NLGN3 (Neuroligin-3)

Signalling family: NRXN signalling